Schematic illustration of the transduction of signals from inflammatory bone diseases to brain-resident microglia through the leptomeninges and two different pathways for the IL-1B production activated by CGA and AB in microglia
Lessons from Microglia Aging for the Link between Inflammatory Bone Disorders and Alzheimer's Disease. Zhou Wu, et al. J Immunol Res. 2015;2015:471342. PMC4452354, F1

A schematic illustration of the transduction of signals from inflammatory bone diseases to brain-resident microglia through the leptomeninges and two different pathways for the IL-1β production activated by CGA and Aβ in microglia. In individuals with inflammatory bone diseases, IL-1β and TNF-α secreted by macrophages and periodontal bacterial components, including LPS, activate IL-1R/TNFR and TLRs localized on the surface of leptomeningeal cells to secrete IL-1β and TNF-α. IL-1β and TNF-α then stimulate both brain-resident microglia and neurons. After stimulation, the neuronal production and secretion of CGA and Aβ is increased. CGA and Aβ subsequently activate two different pathways for the IL-1β production in microglia, the NLRP3 inflammasome-CatB pathway via Aβ (open arrows), and the phagosome-CatB pathway via CGA (blue arrows). The NF-κB pathway activated during aging (red arrows) supports the production and secretion of IL-1β by Aβ. The leptomeningeal cell-neuron-microglia interactions form a vicious cycle of IL-1β production, culminating in the onset of cognitive impairment in AD.

Text mining of the figure suggests these Homo sapiens genes: IL1B, IL16, CGA, TLR4, NLRP3
